Glycolysis in Rippkaea orientalis (strain PCC 8801 / RF-1) (Cyanothece sp. (strain PCC 8801))

Class: Carbohydrate degradation

Sub-pathway: D-glyceraldehyde 3-phosphate and glycerone phosphate from D-glucose
Step 2 of 4: Glucose-6-phosphate isomerase, gene pgi (PCC8801_0439), UniProt B7JUF5, EC 5.3.1.9
  alpha-D-glucose 6-phosphate = beta-D-fructose 6-phosphate [RHEA:11816]
  Location: Cytoplasm
  Function: Catalyzes the reversible isomerization of glucose-6-phosphate to fructose-6-phosphate.
  Evidence for the pathway: by sequence model

Sub-pathway: pyruvate from D-glyceraldehyde 3-phosphate
Step 2 of 5: Phosphoglycerate kinase, gene pgk (PCC8801_4355), UniProt B7JVE4, EC 2.7.2.3
  (2R)-3-phosphoglycerate + ATP = (2R)-3-phospho-glyceroyl phosphate + ADP [RHEA:14801]
  Location: Cytoplasm
  Evidence for the pathway: by sequence model
Step 3 of 5: 2,3-bisphosphoglycerate-independent phosphoglycerate mutase, gene gpmI (PCC8801_2264), UniProt B7K189, EC 5.4.2.12
  (2R)-2-phosphoglycerate = (2R)-3-phosphoglycerate [RHEA:15901]
  Cofactors: Mn(2+)
  Evidence for the pathway: by sequence model
Step 4 of 5: Enolase, gene eno (PCC8801_1687), UniProt B7JW48, EC 4.2.1.11
  (2R)-2-phosphoglycerate = phosphoenolpyruvate + H2O [RHEA:10164]
  Cofactors: Mg(2+)
  Location: Cytoplasm. Secreted. Cell surface
  Evidence for the pathway: by sequence model
